tRNAs-Containing-N6-Methyladenine (cpd28598) in ModelSEED biochemistry

formula C11H13N5O10P2R2, charge -2; SMILES *OP(=O)([O-])OC[C@H]1O[C@@H](n2cnc3c(NC)ncnc32)[C@H](O)[C@@H]1OP(=O)([O-])O*

Synonyms: a tRNA containing N6-methyladenine; an N6-methyladenine in tRNA

MetaCyc tRNAs-Containing-N6-Methyladenine

Formed in:
- S-Adenosyl-L-methionine + tRNA-Holder <=> S-Adenosyl-homocysteine + tRNAs-Containing-N6-Methyladenine (rxn27387, EC 2.1.1.55)
- S-Adenosyl-L-methionine + 16S-rRNA-adenine1408 <=> S-Adenosyl-homocysteine + H+ + tRNAs-Containing-N6-Methyladenine (rxn48178, EC 2.1.1.55)